Genomics, Biology, and Human Illness: Advances in the Monogenic Autoinflammatory Diseases
Genomics, Biology, and Human Illness: Advances in the Monogenic Autoinflammatory Diseases. Hirotsugu Oda, et al. Rheum Dis Clin North Am. ;43(3):327-345. PMC5564228, F2

Cytosolic sensing of double stranded DNA (dsDNA) by cyclic GMP-AMP synthase (cGAS) leads to the production of cyclic GMP-AMP (cGAMP) as a second messenger, which then activates the stimulator of interferon genes (STING) in the endoplasmic reticulum (ER) and further upregulates type I interferon (IFN) transcription via the recruitment of TANK-binding kinase 1 (TBK1) and interferon regulatory factor 3 (IRF3). The binding of type I IFN molecules to their receptors initiates the transcription of hundreds of IFN-stimulated genes (ISGs) via the activation of the Janus kinase (JAK)-signal transducer and activator of transcription (STAT) pathway.

Possible Homo sapiens genes, matched automatically to the figure's text: CGAS, JAK1, TYK2, TBK1, IRF3, STAT1, STAT2, IRF9
Possible Mus musculus genes, matched automatically to the figure's text: Cgas, Jak1, Tyk2, Tbk1, Irf3, Stat1, Stat2, Irf9
